(2E)-2-enoyl-CoA carboxylase/reductase
EC 1.3.1.129
Also called: divR (gene name); antE (gene name); revT (gene name); salG (gene name)

## Reactions in KEGG
  2-Carboxyacyl-CoA + NADP+ <=> trans-2,3-Dehydroacyl-CoA + NADPH + CO2 + H+ (R13635)

## Orthologs
  (2E)-2-enoyl-CoA carboxylase/reductase (divR, revT, K28720)
